EC 1.12.99.6: hydrogenase (acceptor) (BRENDA) (part 5 of 7)

Function:
- HybO availability is an important limiting factor for native Hyd-2 synthesis; Escherichia coli [Beaton 2018]
- malfunction (heterologous expression of the two structural genes of [FeFe]-hydrogenase in Escherichia coli yields an inactive enzyme, only the two ferredoxin-like [Fe4S4] clusters are unambiguously assembled); Desulfovibrio vulgaris [Pilet 2009]
- physiological function (Hya is responsible for hydrogen recycling during fermentation); Salmonella enterica [Zbell 2009]
- physiological function (during lactose fermentation by Escherichia coli mainly Hyd-4 and partially Hyd-3 affect cell growth and H2 production at different pHs. Hyd-3 and Hyd-4 are responsible for H2 production at pH 7.5, 6.5 and 5.5); Escherichia coli [Mirzoyan 2018]
- physiological function (endogenous hydrogenases Hyd-1 and Hyd-2 induce respective 26.5 % and 36.7 % increases of succinate yield, indicating that both Hyd-1 and Hyd-2 contribute to the increased pool of reductive equivalents); Escherichia coli [Yang 2021]
- physiological function (functions as a sensory hydrogenase); Aeropyrum camini [Nishimura 2009]
- physiological function (growth of a strain that lacks a functional fructose phosphotransferase system in the presence of fructose results in an approximately 10fold increase in isoform Hyd1 levels in comparison with growth under the same conditions with glucose. This increase in the amount of Hyd1 is not due to regulation at the transcriptional level. Reintroduction of a functional fructose phosphotransferase system restores growth on D-fructose and reduces Hyd1 levels to those observed after growth on D-glucose. Reducing the rate of glucose uptake by introducing a mutation in the gene encoding the cAMP receptor protein, or consumption through glycolysis, by introducing a mutation in phosphoglucose isomerase, increased Hyd1 levels during growth on glucose. Thus the ability to oxidize hydrogen by Hyd1 shows a strong correlation with the rate of carbon flow through glycolysis and provides a direct link between hydrogen, carbon and energy metabolism); Escherichia coli [Pinske 2012]
- physiological function (in symbiotic Sesbania rostrata nodules, Azorhizobium caulinodans can use either respiratory hydrogenase to recycle endogenous H2 produced by N2 fixation); Azorhizobium caulinodans [Ciccolella 2010]
- physiological function (isoform Hya is necessary for growth after exposure to oxidative stress when hydrogen or a highly limiting concentration of acetate is the electron source. The beneficial impact of Hya on growth is dependent on the presence of H2 in the atmosphere. A Hya-deficient strain is more sensitive to the presence of superoxide or hydrogen peroxide. Hya is also required to safeguard Hyb hydrogen oxidation activity after exposure to O2. Isoform Hya is more resistant to oxidative stress than Hyb. Overexpression of Hya also results in the creation of a recombinant strain better fitted for exposure to oxidative stress than wild-type); Geobacter sulfurreducens [Tremblay 2012]
- physiological function (protonation is a fundamental step in hydrogen evolution at the di-iron subsite of [FeFe]-hydrogenase); synthetic construct [Wright 2009]
- physiological function (the periplasmic-facing membrane-bound complex functions as a proton pump to convert energy from hydrogen (H2) oxidation into a proton gradient. HybO availability is an important limiting factor for native Hyd-2 synthesis); Escherichia coli [Beaton 2018]

Expression:
- up-regulated (enzyme synthesis is strongly upregulated during growth on glycerol or on glycerol-fumarate); Escherichia coli [Pinske 2015]
- up-regulated (gene expression of hupB and all tested hyp2 genes (hypB2 and hypE2) is upregulated with the addition of H2, independent of CO); Rubrivivax gelatinosus [Eckert 2019]
- up-regulated (present in cells at low levels during anaerobic respiration); Escherichia coli [Beaton 2018]

Localisation:
- cytoplasm; Clostridium pasteurianum, Megasphaera elsdenii, Cupriavidus necator, Pyrococcus furiosus, Desulfovibrio multispirans, Methanocaldococcus jannaschii [Adams 1986, Bernhard 2001, Bryant 1989, Czechowski 1984, Ma 2000, Lenz 2007, Vogt 2008, Chandrayan 2015]
- cytoplasm (70% of total activity); Alteromonas macleodii [Vargas 2011]
- cytosol; Thermotoga maritima, Thermococcus kodakarensis [Pan 2003, Sasaki 2012]
- membrane; Escherichia coli, Azotobacter vinelandii, Allochromatium vinosum, Hydrogenophaga sp., Cupriavidus necator H16, Hydrogenimonas thermophila, Azorhizobium caulinodans, Cupriavidus necator [Ballantine 1985, Seefeldt 1989, George 2004, Yoon 2009, Ludwig 2009, Nishimura 2010, Ciccolella 2010, Cracknell 2009, Rippers 2011, Pinske 2015, Zhang 2020]
- membrane (losely membrane-bound, 30% of total activity); Alteromonas macleodii [Vargas 2011]
- membrane (membrane bound); Megalodesulfovibrio gigas, Acidianus ambivalens [Rodrigues 2003, Laska 2003]
- membrane (membrane-bound, enzyme is oriented to the periplasmic space); Wolinella succinogenes [Gross 2004]
- membrane (periplasmic-facing membrane-bound complex); Escherichia coli [Beaton 2018]
- membrane (the hydrogenase dimer is electronically connected to a membrane-integral cytochrome b); Cupriavidus necator H16 [Saggu 2009]
- periplasm; Desulfovibrio vulgaris, Wolinella succinogenes, Shewanella decolorationis [Adams 1986, Foerster 2003, Hatchikian 1995, Gross 2004, Hong 2008, Mansure 2008]
- periplasm (localized in both, the periplasmic space and membrane); Hydrogenimonas thermophila [Nishimura 2010]
- soluble; Lamprobacter modestohalophilus, Acidithiobacillus ferrooxidans, Allochromatium vinosum, Aeropyrum camini, Persephonella hydrogeniphila [Zadvorny 2004, Schroeder 2007, Long 2007, Nishimura 2009]
- thylakoid membrane; Nostoc sp., Nostoc punctiforme, Lyngbya majuscula [Seabra 2009]

Source tissue:
- acidophilic ethanol-H2-coproducing communities; uncultured bacterium [Xing 2008]
- culture condition:citrulline-grown cell; Escherichia coli [Forzi 2007]
- heterocyst; Nostoc sp., Nostoc punctiforme [Seabra 2009]
- heterocyst (fusion protein with Green Fluorescent Protein is exlusively detected in heterocysts. The fluorescence in mature heterocysts is localized to several small or fewer large clusters, indicating a specificity of the subcellular localization of the uptake hydrogenase); Nostoc punctiforme [Camsund 2011]
- mycelium; Streptomyces sp. [Constant 2010]
- spore; Streptomyces sp. [Constant 2010]
- vegetative cell; Nostoc punctiforme [Seabra 2009]

Variants:
- changing a tyrosine or threonine, located on the protein surface within 10 A of the distal [4Fe-4S] and medial [3Fe-4S] clusters, to cysteine, allows site-selective attachment of a silver nanocluster (AgNC), the reduced or photoexcited state of which is a powerful reductant. The AgNC provides a new additional redox site, capturing externally supplied electrons with sufficiently high energy to drive H2 production. Assemblies of Y227C (or T225C) with AgNCs/PMAA (PMAA = polymethyl acrylate templating several AgNC) are also electroactive for H2 production at a TiO2 electrode. A colloidal system for visible-light photo-H2 generation is made by building the hybrid enzyme into a heterostructure with TiO2 and graphitic carbon nitride (g-C3N4), the resulting scaffold promoting uptake of electrons excited at the AgNC. Eachhydrogenase produces 40 molecules of H2 per second and sustains 20% activity in air; Escherichia coli [Zhang 2020]
- deletion of the hfs gene results in a loss of detectable methyl viologen-linked hydrogenase activity. Strains with a deletion of the hfs genes exhibit a 95% reduction in hydrogen and acetic acid production. DELTAhfs strain produces primarily lactic acid in place of acetic acid, resulting in an ethanol yield relatively the same as the wild-type strain yield. A strain with hfs and ldh deletions exhibit an increased ethanol yield from consumed carbohydrates; Thermoanaerobacterium saccharolyticum [Shaw 2009]
- saturation mutagenesis at T366 of HycE leads to increased hydrogen production via a truncation at this position, 204 amino acids at the carboxy terminus may be deleted to increase hydrogen production by 30fold; Escherichia coli [Maeda 2008]
- site directed mutagenesis in conserved motifs of the subunit HoxH; Cupriavidus necator [Burgdorf 2002]
- the uptake activity in mutant HD705/pBS(Kan), which is defective in hydrogenase 3, is 4.4fold lower than that in wild-type enzyme, the hydrogen uptake activity in the hydrogenase 1 and 2 double mutant (hyaB hybC) is reduced 2.7fold by addition of the hycE mutation (hyaB hybC hycE); Escherichia coli [Maeda 2007]
- A204F (no difference in activity with 2,3-dimethyl1,4-naphthoquinone and benzyl viologen to wild-type); Wolinella succinogenes [Gross 2004]
- C176A (the Cys176 sulfur and unknown ligands of the iron complex of the wild-type enzyme are replaced by the dithiothreitol present in the crystallization solution); Methanocaldococcus jannaschii [Hiromoto 2009]
- C250A (reduced activity); Methanocaldococcus jannaschii [Shima 2008]
- C81S (theoretical 3D strucutural model. For the wild-type, the hydrogen bond of the network involving H82 and the bridging cysteines is formed with the sulfur atom of C78 whereas for the C81S mutant, it is formed with the bridging sulfur atom from C600. Calculations indicate a water molecule close to C81, which influences the IR spectra); Cupriavidus necator [Rippers 2011]
- D100N (no difference in activity with 2,3-dimethyl1,4-naphthoquinone and benzyl viologen to wild-type); Wolinella succinogenes [Gross 2004]
- D202V/K492 (variant epHycE70, has 11fold higher hydrogen production and 7fold higher hydrogen yield from formate compared to wild-type); Escherichia coli [Maeda 2008]
- D210N/I271F/K545R (variant epHycE23-2, has 8fold higher hydrogen production and 4fold higher hydrogen yield from formate compared to wild-type); Escherichia coli [Maeda 2008]
- D88N (no difference in activity with 2,3-dimethyl1,4-naphthoquinone and benzyl viologen to wild-type); Wolinella succinogenes [Gross 2004]
- E25D (approx. 50% of wild-type H2 uptake activity); Solidesulfovibrio fructosivorans [Dementin 2004]
- E25Q (less than 0.1% of wild-type H2 uptake activity); Solidesulfovibrio fructosivorans [Dementin 2004]
- E73A (the catalytic activity of the mutant is comparable to native enzyme); Escherichia coli [Flanagan 2016]
- E94Q (no difference in activity with 2,3-dimethyl1,4-naphthoquinone and benzyl viologen to wild-type); Wolinella succinogenes [Gross 2004]
- energy production (use in photochemical energy conversion systems); Clostridium acetobutylicum [Hambourger 2008]
- F110L (18% of wild-type H2 uptake activity. The loss of activity of the mutant protein originates from reversible oxidative inactivation); Cupriavidus necator [Buhrke 2005]
- F297L/L327Q/E382K/L415M/A504T/D542N (variant epHycE17, has 7fold higher hydrogen production and 4fold higher hydrogen yield from formate compared to wild-type); Escherichia coli [Maeda 2008]
- G125L (no difference in activity with 2,3-dimethyl1,4-naphthoquinone and benzyl viologen to wild-type); Wolinella succinogenes [Gross 2004]
- H186A (no acitivity with 2,3-dimethyl1,4-naphthoquinone); Wolinella succinogenes [Gross 2004]
- H200A (no acitivity with 2,3-dimethyl1,4-naphthoquinone); Wolinella succinogenes [Gross 2004]
- H25A (no acitivity with 2,3-dimethyl1,4-naphthoquinone); Wolinella succinogenes [Gross 2004]
- H67A (no acitivity with 2,3-dimethyl1,4-naphthoquinone); Wolinella succinogenes [Gross 2004]
- I333F/K554d (variant epHycE39, has 7fold higher hydrogen production and 3fold higher hydrogen yield from formate compared to wild-type); Escherichia coli [Maeda 2008]
- I62V (6% of wild-type H2 uptake activity. The loss of activity of the mutant protein originates from reversible oxidative inactivation); Cupriavidus necator [Buhrke 2005]
- I62V/F110L (mutant enzyme shows no H2 uptake activity. The loss of activity of the mutant protein originates from reversible oxidative inactivation); Cupriavidus necator [Buhrke 2005]
- M203I (no difference in activity with 2,3-dimethyl1,4-naphthoquinone and benzyl viologen to wild-type); Wolinella succinogenes [Gross 2004]
- N128D (5% of wild-type activity with 2,3-dimethyl1,4-naphthoquinone); Wolinella succinogenes [Gross 2004]
- P129A (no difference in activity with 2,3-dimethyl1,4-naphthoquinone and benzyl viologen to wild-type); Wolinella succinogenes [Gross 2004]
- P498A (100% of wild-type activity); Solidesulfovibrio fructosivorans [DeLacey 2003]
- Q131L (2% of wild-type activity with 2,3-dimethyl1,4-naphthoquinone); Wolinella succinogenes [Gross 2004]
- Q32R/V112L/G245C/F409L (variant epHycE21, has 15fold higher hydrogen production and 6fold higher hydrogen yield from formate compared to wild-type); Escherichia coli [Maeda 2008]
- S2P/E4G/M314V/T366S/V394D/S397C (variant epHycE67, has 13fold higher hydrogen production and 5fold higher hydrogen yield from formate compared to wild-type); Escherichia coli [Maeda 2008]
- S2T/Y50F/I171T/A291V/T366S/V433L/M444I/L523Q (shows a 17fold higher hydrogen-producing activity and 8fold higher hydrogen yield from formate than wild type HycE); Escherichia coli [Maeda 2008]
- S2T/Y50F/I171T/A291V/T366S/V433L/M444I/L523Q (variant epHycE95, has 17fold higher hydrogen-producing activity and 8fold higher hydrogen yield from formate compared to wild-type); Escherichia coli [Maeda 2008]
- S499A (100% of wild-type activity); Solidesulfovibrio fructosivorans [DeLacey 2003]
- S499C (75% of wild-type activity); Solidesulfovibrio fructosivorans [DeLacey 2003]
- T366 (variant satHycE12T366, has 30fold higher hydrogen production compared to wild-type); Escherichia coli [Maeda 2008]
- T366 (variant satHycE19T366, has 27fold higher hydrogen production compared to wild-type); Escherichia coli [Maeda 2008]
- V74C (moderate increase in the Michaelis constant for H2. The mutant has the same oxidation activity as the wild-type whereas its maximal H2 production rate varies by 2 orders of magnitude); Solidesulfovibrio fructosivorans [Abou Hamdan 2012]
- V74I (moderate increase in the Michaelis constant for H2); Solidesulfovibrio fructosivorans [Abou Hamdan 2012]
- V74M (moderate increase in the Michaelis constant for H2, The mutant has the same oxidation activity as the wild-type whereas its maximal H2 production rate varies by 2 orders of magnitude. The ratio of maximal rates for oxidation over production ranges from 2.5 for the wild-type to 200 for the V74M mutant); Solidesulfovibrio fructosivorans [Abou Hamdan 2012]
- V78S (75% of wild-type activity); Solidesulfovibrio fructosivorans [DeLacey 2003]
- Y114F (no difference in activity with 2,3-dimethyl1,4-naphthoquinone and benzyl viologen to wild-type); Wolinella succinogenes [Gross 2004]
- Y127A (9% of wild-type activity with 2,3-dimethyl1,4-naphthoquinone); Wolinella succinogenes [Gross 2004]
- Y127F (no difference in activity with 2,3-dimethyl1,4-naphthoquinone and benzyl viologen to wild-type); Wolinella succinogenes [Gross 2004]
- Y127H (no difference in activity with 2,3-dimethyl1,4-naphthoquinone and benzyl viologen to wild-type); Wolinella succinogenes [Gross 2004]
- Y202F (almost no activity with 2,3-dimethyl1,4-naphthoquinone); Wolinella succinogenes [Gross 2004]
- Y464 (variant shufHycE1-9, has 23fold higher hydrogen production and 9fold higher hydrogen yield from formate compared to wild-type); Escherichia coli [Maeda 2008]

Subunits:
- six subunits predicted from nucleotide sequence of the ech operon; Megalodesulfovibrio gigas [Rodrigues 2003]
- subunit HyhL forms a tight 1:1 binary complex with hydrogenase HypA and weakly interacts with HypC; Thermococcus kodakarensis [Sasaki 2012]
- the complex consists of a tightly bound core catalytic module, comprising large (HybC) and small (HybO) subunits, which is attached to an Fe-S protein (HybA) and an integral membrane protein (HybB); Escherichia coli [Beaton 2018]
- x * 11790, deduced from nucleotide sequence; Megalodesulfovibrio gigas [Rodrigues 2003]
- x * 14000, deduced from nucleotide sequence; Megalodesulfovibrio gigas [Rodrigues 2003]
- x * 16000, deduced from nucleotide sequence; Enterobacter cloacae [Mishra 2004]
- x * 30092, deduced from nucleotide sequence; Megalodesulfovibrio gigas [Rodrigues 2003]
- x * 40024, deduced from nucleotide sequence; Megalodesulfovibrio gigas [Rodrigues 2003]
- x * 41000 + x * 66000, SDS-PAGE; Acidianus ambivalens [Laska 2003]
- x * 48400, SDS-PAGE, N-His6-HydA1; Chlamydomonas reinhardtii [Kuchenreuther 2009]
- x * 49000, SDS-PAGE, HydADELTAEFG; Chlamydomonas reinhardtii [Mulder 2009]
- x * 52000 + x * 23000, SDS-PAGE; Allochromatium vinosum [Long 2007]
- x * 69004, deduced from nucleotide sequence; Megalodesulfovibrio gigas [Rodrigues 2003]
- x * 85000, SDS-PAGE; Aeropyrum camini [Nishimura 2009]
- dimer (1 * 42500 + 1 * 11000, SDS-PAGE); Desulfovibrio desulfuricans [Hatchikian 1992]
- dimer (1 * 55000 + 1 * 15000, SDS-PAGE); Thermodesulfobacterium thermophilum [Fauque 1992]
- dimer (1 * 58000 + 1 * 24500, SDS-PAGE); Desulfovibrio multispirans [Czechowski 1984]
- dimer (1 * 60000 + 1 * 28000, SDS-PAGE); Desulfovibrio vulgaris [Hatchikian 1995]
- dimer (1 * 64000 + 1 * 30000, SDS-PAGE); Lamprobacter modestohalophilus [Zadvorny 2004]
- dimer (1 * 66000 + 1 * 28000, SDS-PAGE); Hydrogenibacillus schlegelii [Aono 1993]
- dimer (1 * 69000 + 1 * 30000, SDS-PAGE); Afipia carboxidovorans [Santiago 1997]
- dimer (1 * 70000 + 1 * 19000, calculated); Tetraselmis sp. KSN-2002 [Bhosale 2007]
- dimer (2 * 48300, calculated, 2 * 48300, gel filtration. Enzyme exists in equilibrium between dimer and monomer); Thermococcus kodakarensis [Sasaki 2012]
- dimer (detachment of the enzyme from the membrane); Cupriavidus necator H16 [Saggu 2009]
- dimer (structure analysis); Desulfovibrio desulfuricans [Nicolet 2000]
- heterodimer; Hydrogenimonas thermophila [Nishimura 2010]
- heterodimer (1 * 62000 + 1 * 37000, SDS-PAGE); Hydrogenophaga sp. [Yoon 2009]
- heterotetramer; Escherichia coli, Pyrococcus furiosus [Pinske 2015, Chandrayan 2015]
- hexamer (6 different subunits A, B, C, D, E, and F, SDS-PAGE); Methanosarcina barkeri [Meuer 1999]
- hexamer (alpha2,beta2,gamma2, 2 * 46000 + 2 * 27000 + 2 * 24000, SDS-PAGE); Pyrococcus furiosus [Bryant 1989]
- homodimer (2 * 38000, SDS-PAGE); Methanocaldococcus jannaschii [Vogt 2008]
- monomer (1 * 48300, calculated, 1 * 48300, gel filtration. Enzyme exists in equilibrium between dimer and monomer); Thermococcus kodakarensis [Sasaki 2012]
- monomer (structure analysis); Clostridium pasteurianum [Nicolet 2000]
- tetramer (alpha,beta,gamma,delta, 1 * 52000 + 1 * 39000 + 1 * 30000 + 1 * 24000, SDS-PAGE); Pyrococcus furiosus [Ma 2000]
- tetramer (alpha2,beta2, 2 * 37000 + 2 * 55000, SDS-PAGE); Cupriavidus necator [Bernhard 2001]
- tetramer (alpha2,beta2, 2 * 60000 + 2 * 38000, SDS-PAGE); Hydrogenobacter thermophilus [Ishii 2000]
- tetramer (the membrane-extrinsic part of hydrogenase-1 is a dimer of heterodimers (alphabeta)2); Escherichia coli [Zhang 2020]
- trimer (1 * 64000, 1 * 31000, 1 * 29000, SDS-PAGE); Escherichia coli [Sawers 1986]
- trimer (alpha,beta,gamma); Thermotoga maritima [Pan 2003]
- trimer (in its native environment); Cupriavidus necator H16 [Saggu 2009]
- trimer (subunits HydA, HydB and HydC); Wolinella succinogenes [Gross 2004]

References:
[Adams 1986] Adams, M.W.W.; Johnson, M.K.; Zambrano, I.C.; Mortenson, L.E. On the novel hydrogen-activating iron-sulfur center of the "iron-only" hydrogenases (1986), Biochimie, 68, 35-41.
[Aono 1993] Aono, S.; Kamachi, T.; Okura, I. Characterization and thermostability of a membrane-bound hydrogenase from a thermophilic hydrogen oxidizing bacterium, Bacillus schlegelii (1993), Biosci. Biotechnol. Biochem., 57, 1177-1179.
[Ballantine 1985] Ballantine, S.P.; Boxer, D.H. Nickel-containing hydrogenase isoenzymes from anaerobically grown Escherichia coli K-12 (1985), J. Bacteriol., 163, 454-459.
[Bernhard 2001] Bernhard, M.; Buhrke, T.; Bleijlevens, B.; De Lacey, A.L.; Fernandez, V.M.; Albracht, S.P.J.; Friedrich, B. The H2 sensor of Ralstonia eutropha. Biochemical characteristics, spectroscopic properties, and its interaction with a histidine protein kinase (2001), J. Biol. Chem., 276, 15592-15597.
[Bryant 1989] Bryant, F.O.; Adams, M.W.W. Characterization of hydrogenase from the hyperthermophilic archaebacterium, Pyrococcus furiosus (1989), J. Biol. Chem., 264, 5070-5079.
[Burgdorf 2002] Burgdorf, T.; De Lacey, A.L.; Friedrich, B. Functional analysis by site-directed mutagenesis of the NAD+-reducing hydrogenase from Ralstonia eutropha (2002), J. Bacteriol., 184, 6280-6288.
[Czechowski 1984] Czechowski, M.H.; He, S.H.; Nacro, M.; DerVartanian, D.V.; Peck, H.D., Jr.; LeGall, J. A cytoplasmic nickel-iron hydrogenase with high specific activity from Desulfovibrio multispirans sp. n., a new species of sulfate reducing bacterium (1984), Biochem. Biophys. Res. Commun., 125, 1025-1032.
[Fauque 1992] Fauque, G.; Czechowski, M.; Berlier, Y.M.; Lespinat, P.A.; LeGall, J.; Moura, J.J.G. Partial purification and characterization of the first hydrogenase isolated from a thermophilic sulfate-reducing bacterium (1992), Biochem. Biophys. Res. Commun., 184, 1256-1260.
[Foerster 2003] Foerster, S.; Stein, M.; Brecht, M.; Ogata, H.; Higuchi, Y.; Lubitz, W. Single crystal EPR studies of the reduced active site of [NiFe] hydrogenase from Desulfovibrio vulgaris Miyazaki F (2003), J. Am. Chem. Soc., 125, 83-93.
[Hatchikian 1995] Hatchikian, E.C.; Forget, N.; Bernadac, A.; Alazard, D.; Ollivier, B. Involvement of a single periplasmic hydrogenase for both hydrogen uptake and production in some Desulfovibrio species (1995), Res. Microbiol., 146, 129-141.
[Ishii 2000] Ishii, M.; Takishita, S.; Iwasaki, T.; Peerapornpisal, Y.; Yoshino, J.I.; Kodama, T.; Igarashi, Y. Purification and characterization of membrane-bound hydrogenase from Hydrogenobacter thermophilus strain TK-6, an obligately autotrophic, thermophilic, hydrogen-oxidizing bacterium (2000), Biosci. Biotechnol. Biochem., 64, 492-502.
[Ma 2000] Ma, K.; Weiss, R.; Adams, M.W.W. Characterization of hydrogenase II from the hyperthermophilic archaeon Pyrococcus furiosus and assessment of its role in sulfur reduction (2000), J. Bacteriol., 182, 1864-1871.
[Hatchikian 1992] Hatchikian, E.C.; Forget, N.; Fernandez, V.M.; Williams, R.; Cammack, R. Further characterization of the [iron]-hydrogenase from Desulfovibrio desulfuricans ATCC 7757 (1992), Eur. J. Biochem., 209, 357-365.
[Meuer 1999] Meuer, J.; Bartoschek, S.; Koch, J.; Kunkel, A.; Hedderich, R. Purification and catalytic properties of Ech hydrogenase from Methanosarcina barkeri (1999), Eur. J. Biochem., 265, 325-335.
[Nicolet 2000] Nicolet, Y.; Lemon, B.J.; Fontecilla-Camps, J.C.; Peters, J.W. A novel FeS cluster in Fe-only hydrogenases (2000), Trends Biochem. Sci., 25, 138-143.
[Seefeldt 1989] Seefeldt, L.C.; Arp, D.J. Oxygen effects on the nickel- and iron-containing hydrogenase from Azotobacter vinelandii (1989), Biochemistry, 28, 1588-1596.
[Sawers 1986] Sawers, R.G.; Boxer, D.H. Purification and properties of membrane-bound hydrogenase isoenzyme 1 from anaerobically grown Escherichia coli K12 (1986), Eur. J. Biochem., 156, 265-275.
[Santiago 1997] Santiago, B.; Meyer, O. Purification and molecular characterization of the H2 uptake membrane-bound NiFe-hydrogenase from the carboxidotrophic bacterium Oligotropha carboxidovorans (1997), J. Bacteriol., 179, 6053-6060.
[Rodrigues 2003] Rodrigues, R.; Valente, F.M.A.; Pereira, I.A.C.; Oliveira, S.; Rodrigues-Pousada, C. A novel membrane-bound Ech [NiFe] hydrogenase in Desulfovibrio gigas (2003), Biochem. Biophys. Res. Commun., 306, 366-375.
[Mishra 2004] Mishra, J.; Khurana, S.; Kumar, N.; Ghosh, A.K.; Das, D. Molecular cloning, characterization, and overexpression of a novel [Fe]-hydrogenase isolated from a high rate of hydrogen producing Enterobacter cloacae IIT-BT 08 (2004), Biochem. Biophys. Res. Commun., 324, 679-685.
[George 2004] George, S.J.; Kurkin, S.; Thorneley, R.N.; Albracht, S.P. Reactions of H2, CO, and O2 with active [NiFe]-hydrogenase from Allochromatium vinosum. A stopped-flow infrared study (2004), Biochemistry, 43, 6808-6819.
[Zadvorny 2004] Zadvorny, O.A.; Zorin, N.A.; Gogotov, I.N.; Gorlenko, V.M. Properties of stable hydrogenase from the purple sulfur bacterium Lamprobacter modestohalophilus (2004), Biochemistry, 69, 164-169.
[Dementin 2004] Dementin, S.; Burlat, B.; De Lacey, A.L.; Pardo, A.; Adryanczyk-Perrier, G.; Guigliarelli, B.; Fernandez, V.M.; Rousset, M. A Glutamate is the essential proton transfer gate during the catalytic cycle of the [NiFe] hydrogenase (2004), J. Biol. Chem., 279, 10508-10513.
[Gross 2004] Gross, R.; Pisa, R.; Sanger, M.; Lancaster, C.R.; Simon, J. Characterization of the menaquinone reduction site in the diheme cytochrome b membrane anchor of Wolinella succinogenes NiFe-hydrogenase (2004), J. Biol. Chem., 279, 274-281.
[DeLacey 2003] DeLacey, A.L.; Fernandez, V.M.; Rousset, M.; Cavazza, C.; Hatchikian, E.C. Spectroscopic and kinetic characterization of active site mutants of Desulfovibrio fructosovoransNi-Fe hydrogenase (2003), J. Biol. Inorg. Chem., 8, 129-134.
[Pan 2003] Pan, G.; Menon, A.L.; Adams, M.W. Characterization of a [2Fe-2S] protein encoded in the iron-hydrogenase operon of Thermotoga maritima (2003), J. Biol. Inorg. Chem., 8, 469-474.
[Laska 2003] Laska, S.; Lottspeich, F.; Kletzin, A. Membrane-bound hydrogenase and sulfur reductase of the hyperthermophilic and acidophilic archaeon Acidianus ambivalens (2003), Microbiology, 149, 2357-2371.
[Buhrke 2005] Buhrke, T.; Lenz, O.; Krauss, N.; Friedrich, B. Oxygen tolerance of the H2-sensing [NiFe] hydrogenase from Ralstonia eutropha H16 is based on limited access of oxygen to the active site (2005), J. Biol. Chem., 280, 23791-23796.
[Schroeder 2007] Schroeder, O.; Bleijlevens, B.; de Jongh, T.E.; Chen, Z.; Li, T.; Fischer, J.; Foerster, J.; Friedrich, C.G.; Bagley, K.A.; Albracht, S.P.; Lubitz, W. Characterization of a cyanobacterial-like uptake [NiFe] hydrogenase: EPR and FTIR spectroscopic studies of the enzyme from Acidithiobacillus ferrooxidans (2007), J. Biol. Inorg. Chem., 12, 212-233.
[Long 2007] Long, M.; Liu, J.; Chen, Z.; Bleijlevens, B.; Roseboom, W.; Albracht, S.P. Characterization of a HoxEFUYH type of [NiFe] hydrogenase from Allochromatium vinosum and some EPR and IR properties of the hydrogenase module (2007), J. Biol. Inorg. Chem., 12, 62-78.
[Maeda 2007] Maeda, T.; Sanchez-Torres, V.; Wood, T.K. Escherichia coli hydrogenase 3 is a reversible enzyme possessing hydrogen uptake and synthesis activities (2007), Appl. Microbiol. Biotechnol., 76, 1035-1042.
[Maeda 2008] Maeda, T.; Sanchez-Torres, V.; Wood, T.K. Protein engineering of hydrogenase 3 to enhance hydrogen production (2008), Appl. Microbiol. Biotechnol., 79, 77-86.
[Hong 2008] Hong, Y.G.; Guo, J.; Sun, G.P. Identification of an uptake hydrogenase for hydrogen-dependent dissimilatory azoreduction by Shewanella decolorationis S12 (2008), Appl. Microbiol. Biotechnol., 80, 517-524.
[Forzi 2007] Forzi, L.; Hellwig, P.; Thauer, R.K.; Sawers, R.G. The CO and CN(-) ligands to the active site Fe in [NiFe]-hydrogenase of Escherichia coli have different metabolic origins (2007), FEBS Lett., 581, 3317-3321.
[Lenz 2007] Lenz, O.; Zebger, I.; Hamann, J.; Hildebrandt, P.; Friedrich, B. Carbamoylphosphate serves as the source of CN(-), but not of the intrinsic CO in the active site of the regulatory [NiFe]-hydrogenase from Ralstonia eutropha (2007), FEBS Lett., 581, 3322-3326.
[Hambourger 2008] Hambourger, M.; Gervaldo, M.; Svedruzic, D.; King, P.W.; Gust, D.; Ghirardi, M.; Moore, A.L.; Moore, T.A. [FeFe]-hydrogenase-catalyzed H2 production in a photoelectrochemical biofuel cell (2008), J. Am. Chem. Soc., 130, 2015-2022.
[Vogt 2008] Vogt, S.; Lyon, E.J.; Shima, S.; Thauer, R.K. The exchange activities of [Fe] hydrogenase (iron-sulfur-cluster-free hydrogenase) from methanogenic archaea in comparison with the exchange activities of [FeFe] and [NiFe] hydrogenases (2008), J. Biol. Inorg. Chem., 13, 97-106.
[Bhosale 2007] Bhosale, S.H.; Pant, A.; Khan, M.I. Purification and characterization of putative alkaline [Ni-Fe] hydrogenase from unicellular marine green alga, Tetraselmis kochinensis NCIM 1605 (2007), Microbiol. Res., 164, 131-137.
[Shima 2008] Shima, S.; Pilak, O.; Vogt, S.; Schick, M.; Stagni, M.S.; Meyer-Klaucke, W.; Warkentin, E.; Thauer, R.K.; Ermler, U. The crystal structure of [Fe]-hydrogenase reveals the geometry of the active site (2008), Science, 321, 572-575.
[Xing 2008] Xing, D.; Ren, N.; Rittmann, B. Genetic diversity of hydrogen-producing bacteria in an acidophilic ethanol-H2-coproducing system, analyzed using the [Fe]-hydrogenase gene (2008), Appl. Environ. Microbiol., 74, 1232-1239.
[Mulder 2009] Mulder, D.W.; Ortillo, D.O.; Gardenghi, D.J.; Naumov, A.V.; Ruebush, S.S.; Szilagyi, R.K.; Huynh, B.; Broderick, J.B.; Peters, J.W. Activation of HydA(DeltaEFG) requires a preformed [4Fe-4S] cluster (2009), Biochemistry, 48, 6240-6248.
[Mansure 2008] Mansure, J.J.; Hallenbeck, P.C. Desulfovibrio vulgaris Hildenborough HydE and HydG interact with the HydA subunit of the [FeFe] hydrogenase (2008), Biotechnol. Lett., 30, 1765-1769.
[Wright 2009] Wright, J.A.; Pickett, C.J. Protonation of a subsite analogue of [FeFe]-hydrogenase: mechanism of a deceptively simple reaction revealed by time-resolved IR spectroscopy (2009), Chem. Commun. (Camb. ), 38, 5719-5721.
[Pilet 2009] Pilet, E.; Nicolet, Y.; Mathevon, C.; Douki, T.; Fontecilla-Camps, J.C.; Fontecave, M. The role of the maturase HydG in [FeFe]-hydrogenase active site synthesis and assembly (2009), FEBS Lett., 583, 506-511.
[Hiromoto 2009] Hiromoto, T.; Ataka, K.; Pilak, O.; Vogt, S.; Stagni, M.S.; Meyer-Klaucke, W.; Warkentin, E.; Thauer, R.K.; Shima, S.; Ermler, U. The crystal structure of C176A mutated [Fe]-hydrogenase suggests an acyl-iron ligation in the active site iron complex (2009), FEBS Lett., 583, 585-590.
[Yoon 2009] Yoon, K.S.; Sakai, Y.; Tsukada, N.; Fujisawa, K.; Nishihara, H. Purification and biochemical characterization of a membrane-bound [NiFe]-hydrogenase from a hydrogen-oxidizing, lithotrophic bacterium, Hydrogenophaga sp. AH-24 (2009), FEMS Microbiol. Lett., 290, 114-120.
[Shaw 2009] Shaw, A.J.; Hogsett, D.A.; Lynd, L.R. Identification of the [FeFe]-hydrogenase responsible for hydrogen generation in Thermoanaerobacterium saccharolyticum and demonstration of increased ethanol yield via hydrogenase knockout (2009), J. Bacteriol., 191, 6457-6464.
[Saggu 2009] Saggu, M.; Zebger, I.; Ludwig, M.; Lenz, O.; Friedrich, B.; Hildebrandt, P.; Lendzian, F. Spectroscopic insights into the oxygen-tolerant membrane-associated [NiFe] hydrogenase of Ralstonia eutropha H16 (2009), J. Biol. Chem., 284, 16264-16276.
[Ludwig 2009] Ludwig, M.; Schubert, T.; Zebger, I.; Wisitruangsakul, N.; Saggu, M.; Strack, A.; Lenz, O.; Hildebrandt, P.; Friedrich, B. Concerted action of two novel auxiliary proteins in assembly of the active site in a membrane-bound [NiFe] hydrogenase (2009), J. Biol. Chem., 284, 2159-2168.
[Nishimura 2009] Nishimura, H.; Sako, Y. Purification and characterization of the oxygen-thermostable hydrogenase from the aerobic hyperthermophilic archaeon Aeropyrum camini (2009), J. Biosci. Bioeng., 108, 299-303.
[Kuchenreuther 2009] Kuchenreuther, J.M.; Stapleton, J.A.; Swartz, J.R. Tyrosine, cysteine, and S-adenosyl methionine stimulate in vitro [FeFe] hydrogenase activation (2009), PLoS ONE, 4, e7565.
[Zbell 2009] Zbell, A.; Maier, R. Role of the Hya hydrogenase in recycling of anaerobically produced H2 in Salmonella enterica serovar Typhimurium (2009), Appl. Environ. Microbiol., 75, 1456-1459.
[Vargas 2011] Vargas, W.A.; Weyman, P.D.; Tong, Y.; Smith, H.O.; Xu, Q. A [NiFe]-hydrogenase from Alteromonas macleodii with unusual stability in the presence of oxygen and high temperature (2011), Appl. Environ. Microbiol., 77, 1990-1998.
[Nishimura 2010] Nishimura, H.; Kitano, Y.; Inoue, T.; Nomura, K.; Sako, Y. Purification and characterization of membrane-associated hydrogenase from the deep-sea epsilonproteobacterium Hydrogenimonas thermophila (2010), Biosci. Biotechnol. Biochem., 74, 1624-1630.
[Constant 2010] Constant, P.; Chowdhury, S.P.; Pratscher, J.; Conrad, R. Streptomycetes contributing to atmospheric molecular hydrogen soil uptake are widespread and encode a putative high-affinity [NiFe]-hydrogenase (2010), Environ. Microbiol., 12, 821-829.
[Seabra 2009] Seabra, R.; Santos, A.; Pereira, S.; Moradas-Ferreira, P.; Tamagnini, P. Immunolocalization of the uptake hydrogenase in the marine cyanobacterium Lyngbya majuscula CCAP 1446/4 and two Nostoc strains (2009), FEMS Microbiol. Lett., 292, 57-62.
[Ciccolella 2010] Ciccolella, C.O.; Raynard, N.A.; Mei, J.H.; Church, D.C.; Ludwig, R.A. Symbiotic legume nodules employ both rhizobial exo- and endo-hydrogenases to recycle hydrogen produced by nitrogen fixation (2010), PLoS ONE, 5, e12094.
[Cracknell 2009] Cracknell, J.A.; Wait, A.F.; Lenz, O.; Friedrich, B.; Armstrong, F.A. A kinetic and thermodynamic understanding of O2 tolerance in [NiFe]-hydrogenases (2009), Proc. Natl. Acad. Sci. USA, 106, 20681-20686.
[Sasaki 2012] Sasaki, D.; Watanabe, S.; Kanai, T.; Atomi, H.; Imanaka, T.; Miki, K. Characterization and in vitro interaction study of a [NiFe] hydrogenase large subunit from the hyperthermophilic archaeon Thermococcus kodakarensis KOD1 (2012), Biochem. Biophys. Res. Commun., 417, 192-196.
[Camsund 2011] Camsund, D.; Devine, E.; Holmqvist, M.; Yohanoun, P.; Lindblad, P.; Stensjoe, K. A HupS-GFP fusion protein demonstrates a heterocyst-specific localization of the uptake hydrogenase in Nostoc punctiforme (2011), FEMS Microbiol. Lett., 316, 152-159.
[Abou Hamdan 2012] Abou Hamdan, A.; Dementin, S.; Liebgott, P.P.; Gutierrez-Sanz, O.; Richaud, P.; De Lacey, A.L.; Rousset, M.; Bertrand, P.; Cournac, L.; Leger, C. Understanding and tuning the catalytic bias of hydrogenase (2012), J. Am. Chem. Soc., 134, 8368-8371.
[Tremblay 2012] Tremblay, P.L.; Lovley, D.R. Role of the NiFe hydrogenase Hya in oxidative stress defense in Geobacter sulfurreducens (2012), J. Bacteriol., 194, 2248-2253.
[Pinske 2012] Pinske, C.; McDowall, J.S.; Sargent, F.; Sawers, R.G. Analysis of hydrogenase 1 levels reveals an intimate link between carbon and hydrogen metabolism in Escherichia coli K-12 (2012), Microbiology, 158, 856-868.
[Rippers 2011] Rippers, Y.; Utesch, T.; Hildebrandt, P.; Zebger, I.; Mroginski, M.A. Insights into the structure of the active site of the O2-tolerant membrane bound [NiFe] hydrogenase of R. eutropha H16 by molecular modelling (2011), Phys. Chem. Chem. Phys., 13, 16146-16149.
[Flanagan 2016] Flanagan, L.A.; Wright, J.J.; Roessler, M.M.; Moir, J.W.; Parkin, A. Re-engineering a NiFe hydrogenase to increase the H2 production bias while maintaining native levels of O2 tolerance (2016), Chem. Commun. (Camb.), 52, 9133-9136 .
[Pinske 2015] Pinske, C.; Jaroschinsky, M.; Linek, S.; Kelly, C.L.; Sargent, F.; Sawers, R.G. Physiology and bioenergetics of [NiFe]-hydrogenase 2-catalyzed H2-consuming and H2-producing reactions in Escherichia coli (2015), J. Bacteriol., 197, 296-306 .
[Chandrayan 2015] Chandrayan, S.K.; Wu, C.H.; McTernan, P.M.; Adams, M.W. High yield purification of a tagged cytoplasmic [NiFe]-hydrogenase and a catalytically-active nickel-free intermediate form (2015), Protein Expr. Purif., 107, 90-94 .
[Yang 2021] Yang, C.; Li, Z.; Zhao, D.; Chen, J.; Zhu, X.; Zhang, X.; Bi, C. Engineering an efficient H2 utilizing Escherichia coli platform by modulation of endogenous hydrogenases (2021), Biochem. Eng. J., 166, 107851 .
[Beaton 2018] Beaton, S.E.; Evans, R.M.; Finney, A.J.; Lamont, C.M.; Armstrong, F.A.; Sargent, F.; Carr, S.B. The structure of hydrogenase-2 from Escherichia coli implications for H2-driven proton pumping (2018), Biochem. J., 475, 1353-1370 .
[Mirzoyan 2018] Mirzoyan, S.; Trchounian, A.; Trchounian, K. Role of hydrogenases 3 and 4 in Escherichia coli growth and H2 producing hydrogenase activity during anaerobic utilization of lactose (2018), Int. J. Hydrogen Energy, 43, 18151-18159 .
[Zhang 2020] Zhang, L.; Morello, G.; Carr, S.B.; Armstrong, F.A. Aerobic photocatalytic H2 production by a [NiFe] hydrogenase engineered to place a silver nanocluster in the electron relay (2020), J. Am. Chem. Soc., 142, 12699-12707 .
[Eckert 2019] Eckert, C.A.; Freed, E.; Wawrousek, K.; Smolinski, S.; Yu, J.; Maness, P.C. Inactivation of the uptake hydrogenase in the purple non-sulfur photosynthetic bacterium Rubrivivax gelatinosus CBS enables a biological water-gas shift platform for H2 production (2019), J. Ind. Microbiol. Biotechnol., 46, 993-1002 .